Pathway: dUMP biosynthesis
Organism: Parafrankia sp. (strain EAN1pec)

Class: Pyrimidine metabolism

Sub-pathway: dUMP from dCTP
Step 1 of 1: dCTP deaminase, dUMP-forming, gene dcd (Franean1_0239), UniProt A8LDU1, EC 3.5.4.30
  dCTP + 2 H2O = dUMP + NH4(+) + diphosphate [RHEA:19205]
  Function: Bifunctional enzyme that catalyzes both the deamination of dCTP to dUTP and the hydrolysis of dUTP to dUMP without releasing the toxic dUTP intermediate.
  Evidence for the pathway: by sequence model
